SynGO synapse annotation of GRIA4
Organism: Homo sapiens
Type: Gene Ontology causal activity model
Rationale: Characterisation of AMPA receptor subunits from outside-out patches from transfected HEK cells. rule: NAS_MFCC-BP rationale: Protein has ligand-gated ion channel receptor activity and is localized in the presynaptic membrane (shown with high-resolution technique). The inference to term ligand-gated ion channel activity involved in regulation of presynaptic membrane potential (GO:0099507) is trivial and non-controversial. Pinf_CC: [P19493] SyNGO ID 1204 (PMID:15610164, EM). Experimental description: Human AMPA receptor cDNA was cloned from a human hippocampus cDNAbank(Stratagene,Amsterdam,TheNetherlands).Subunit cDNA was produced by PCR mutagenesis. The constructs were each subcloned into pcDNA3 expression vectors for transfection (Invitro- gen, Groningen, The Netherlands). Transformed human embryonic kidney (HEK) 293 cells were cultured in Dulbecco's Modified Eagle's medium (DMEM), supplemented with 10% fetal calf serum, 100 U/ mL penicillin and 100 mg/mL streptomycin at 37 8C in a 5% CO2 : 95% air incubator.

Annotated activities:
1. ligand-gated monoatomic ion channel activity involved in regulation of presynaptic membrane potential, enabled by GRIA4 [author statement without traceable support, cell-based assay, over expression analysis, patch-clamp recording: PMID 12670305]

Gene products: GRIA4